Pathway: cholesterol degradation
Organism: Rattus norvegicus (Rat)

Class: Steroid metabolism

Member: Sterol 26-hydroxylase, mitochondrial, gene Cyp27a1, UniProt P17178, EC 1.14.15.15
  5beta-cholestane-3alpha,7alpha,12alpha-triol + 6 reduced [adrenodoxin] + 3 O2 + 5 H(+) => (25R)-3alpha,7alpha,12alpha-trihydroxy-5beta-cholestan-26-oate + 6 oxidized [adrenodoxin] + 4 H2O [RHEA:34631]
  cholestanol + 2 reduced [adrenodoxin] + O2 + 2 H(+) => (25R)-26-hydroxycholestanol + 2 oxidized [adrenodoxin] + H2O [RHEA:53812]
  (25R)-3beta-hydroxycholest-5-en-7-one-26-al + 2 reduced [adrenodoxin] + O2 + H(+) => (25R)-3beta-hydroxycholest-5-en-7-one-26-oate + 2 oxidized [adrenodoxin] + H2O [RHEA:47380]
  (25R)-3beta,26-dihydroxycholest-5-en-7-one + 2 reduced [adrenodoxin] + O2 + 2 H(+) => (25R)-3beta-hydroxycholest-5-en-7-one-26-al + 2 oxidized [adrenodoxin] + 2 H2O [RHEA:47376]
  7-oxocholesterol + 2 reduced [adrenodoxin] + O2 + 2 H(+) => (25R)-3beta,26-dihydroxycholest-5-en-7-one + 2 oxidized [adrenodoxin] + H2O [RHEA:47344]
  calciol + 2 reduced [adrenodoxin] + O2 + 2 H(+) => calcidiol + 2 oxidized [adrenodoxin] + H2O [RHEA:46588] PMID:2175615
  (25R)-5beta-cholestane-3alpha,7alpha,12alpha,26-tetrol + 2 reduced [adrenodoxin] + O2 + 2 H(+) => (25R)-3alpha,7alpha,12alpha-trihydroxy-5beta-cholestan-26-al + 2 oxidized [adrenodoxin] + 2 H2O [RHEA:40231]
  2 reduced [adrenodoxin] + cholesterol + O2 + 2 H(+) => (25R)-cholest-5-ene-3beta,26-diol + 2 oxidized [adrenodoxin] + H2O [RHEA:46400] PMID:2175615
  (25R)-3beta,4beta-dihydroxycholest-5-en-26-al + 2 reduced [adrenodoxin] + O2 + H(+) => (25R)-3beta,4beta-dihydroxycholest-5-en-26-oate + 2 oxidized [adrenodoxin] + H2O [RHEA:46436]
  (25R)-4beta,26-dihydroxycholesterol + 2 reduced [adrenodoxin] + O2 + 2 H(+) => (25R)-3beta,4beta-dihydroxycholest-5-en-26-al + 2 oxidized [adrenodoxin] + 2 H2O [RHEA:46432]
  4beta-hydroxycholesterol + 2 reduced [adrenodoxin] + O2 + 2 H(+) => (25R)-4beta,26-dihydroxycholesterol + 2 oxidized [adrenodoxin] + H2O [RHEA:46428]
  (25R)-3beta-hydroxy-5-cholesten-26-al + 2 reduced [adrenodoxin] + O2 + H(+) => (25R)-3beta-hydroxy-5-cholestenoate + 2 oxidized [adrenodoxin] + H2O [RHEA:45236]
  (25R)-cholest-5-ene-3beta,26-diol + 2 reduced [adrenodoxin] + O2 + 2 H(+) => (25R)-3beta-hydroxy-5-cholesten-26-al + 2 oxidized [adrenodoxin] + 2 H2O [RHEA:46092]
  (25R)-3alpha,7alpha,12alpha-trihydroxy-5beta-cholestan-26-al + 2 reduced [adrenodoxin] + O2 + H(+) => (25R)-3alpha,7alpha,12alpha-trihydroxy-5beta-cholestan-26-oate + 2 oxidized [adrenodoxin] + H2O [RHEA:34627]
  5beta-cholestane-3alpha,7alpha,12alpha-triol + 2 reduced [adrenodoxin] + O2 + 2 H(+) => (25R)-5beta-cholestane-3alpha,7alpha,12alpha,26-tetrol + 2 oxidized [adrenodoxin] + H2O [RHEA:14373]
  Cofactors: heme
  Location: Mitochondrion inner membrane; Peripheral membrane protein
  Function: Cytochrome P450 monooxygenase that catalyzes regio- and stereospecific hydroxylation of cholesterol and its derivatives. Hydroxylates (with R stereochemistry) the terminal methyl group of cholesterol side-chain in a three step reaction to yield at first a C26 alcohol, then a C26 aldehyde and finally a C26 acid. Regulates cholesterol homeostasis by catalyzing the conversion of excess cholesterol to bile acids via both the 'neutral' (classic) and the 'acid' (alternative) pathways. May also regulate cholesterol homeostasis via generation of active oxysterols, which act as ligands for NR1H2 and NR1H3 nuclear receptors, modulating the transcription of genes involved in lipid metabolism. Catalyzes the conversion of 7-ketocholesterol (7-oxocholesterol) into 7-keto,27-hydroxycholesterol, a precursor of 7-keto,27-hydroxycholesterol, an active oxysterol that activates smoothened (SMO) and the smoothened signaling pathway. Plays a role in cholestanol metabolism in the cerebellum. Similarly to cholesterol, hydroxylates cholestanol and may facilitate sterol diffusion through the blood-brain barrier to the systemic circulation for further degradation. Also hydroxylates retinal 7-ketocholesterol, a noxious oxysterol with pro-inflammatory and pro-apoptotic effects, and may play a role in its elimination from the retinal pigment epithelium. May play a redundant role in vitamin D biosynthesis (By similarity). Catalyzes 25-hydroxylation of vitamin D3 that is required for its conversion to a functionally active form (PubMed:2175615).
  Evidence for the pathway: by similarity
Member: Cytochrome P450 7A1, gene Cyp7a1, UniProt P18125, EC 1.14.14.26, 1.14.14.23
  cholesterol + reduced [NADPH--hemoprotein reductase] + O2 => 7alpha-hydroxycholesterol + oxidized [NADPH--hemoprotein reductase] + H2O + H(+) [RHEA:21812] PMID:1694852, PMID:2335522
  4beta-hydroxycholesterol + reduced [NADPH--hemoprotein reductase] + O2 => 4beta,7alpha-dihydroxycholesterol + oxidized [NADPH--hemoprotein reductase] + H2O + H(+) [RHEA:46120]
  lathosterol + reduced [NADPH--hemoprotein reductase] + O2 => 7alpha,8alpha-epoxy-5alpha-cholestan-3beta-ol + oxidized [NADPH--hemoprotein reductase] + H2O + H(+) [RHEA:53256]
  lathosterol + reduced [NADPH--hemoprotein reductase] + O2 => 5alpha-cholestan-7-oxo-3beta-ol + oxidized [NADPH--hemoprotein reductase] + H2O + H(+) [RHEA:53252]
  7-dehydrocholesterol + reduced [NADPH--hemoprotein reductase] + O2 => 7-oxocholesterol + oxidized [NADPH--hemoprotein reductase] + H2O + H(+) [RHEA:53248]
  (24S)-hydroxycholesterol + reduced [NADPH--hemoprotein reductase] + O2 => (24S)-7alpha-dihydroxycholesterol + oxidized [NADPH--hemoprotein reductase] + H2O + H(+) [RHEA:46124]
  (24R)-hydroxycholesterol + reduced [NADPH--hemoprotein reductase] + O2 => (24R)-7alpha-dihydroxycholesterol + oxidized [NADPH--hemoprotein reductase] + H2O + H(+) [RHEA:16093]
  Cofactors: heme
  Location: Endoplasmic reticulum membrane; Single-pass membrane protein. Microsome membrane; Single-pass membrane protein
  Evidence for the pathway: curator inference (PMID:1694852, PMID:2335522)
